procyanidin B2
Homo sapiens, Comparative Toxicogenomics Database, MeSH C479580

Procyanidin B2 results in decreased activity of protein:
- UGT1A10, UGT1A6, UGT1A7, UGT1A8, UGT1A9, UGT2B15, UGT2B4, UGT2B7 (PMID 35868516)
- CASP9 (PMID 21505870)
- PTPN1 (PMID 33992895)
- TOP2A (PMID 16536579)

Procyanidin B2 results in increased expression of mRNA:
- BRCA1, CDH1, DNMT1, DNMT3A, DNMT3B, SERPINB5 (PMID 25839702)

Procyanidin B2 results in increased phosphorylation of protein:
- AKT1, MAPK1, MAPK3 (PMID 21945981)

Procyanidin B2 results in decreased expression of protein:
- BAX (PMID 21505870)
- PTPN1 (PMID 33992895)

Procyanidin B2 results in decreased expression of mRNA:
- MIR122 (PMID 24165878)
- PTPN1 (PMID 33992895)

Procyanidin B2 results in decreased expression of protein modified form:
- CASP3 (PMID 21505870)

Procyanidin B2 affects the localization of protein:
- CYCS (PMID 21505870)

Procyanidin B2 results in increased expression of protein modified form:
- GSK3B (PMID 21505870)

Procyanidin B2 affects the susceptibility to protein:
- MFGE8 (PMID 21505870)

Procyanidin B2 binds to protein:
- PTPN1 (PMID 33992895)

Interactions in context:
- procyanidin B2 inhibits the reaction [MFGE8 protein results in increased expression of BAX protein] (PMID 21505870)
- procyanidin B2 inhibits the reaction [MFGE8 protein results in increased expression of CASP3 protein modified form] (PMID 21505870)
- procyanidin B2 inhibits the reaction [MFGE8 protein results in increased activity of CASP9 protein] (PMID 21505870)
- procyanidin B2 inhibits the reaction [MFGE8 protein affects the localization of CYCS protein] (PMID 21505870)
- procyanidin B2 inhibits the reaction [MFGE8 protein results in decreased expression of GSK3B protein modified form] (PMID 21505870)

Effects on cell and tissue processes:
- procyanidin B2 results in decreased cell population proliferation, in Breast, Cell Line, Tumor (PMID 25839702)
- procyanidin B2 results in decreased DNA-methyltransferase activity, in Breast, Cell Line, Tumor (PMID 25839702)
- procyanidin B2 inhibits the reaction [Hydrogen Peroxide results in increased positive regulation of hydrogen peroxide-induced cell death], in Kidney Tubules, Proximal, Cell Line (PMID 35883890)
